SpyM51429 regulon
Streptococcus pyogenes str. Manfredo, Abasy Atlas

Targets (3):
- SpyM51824, hyaluronan synthase
- SpyM51825, UDP-glucose 6-dehydrogenase
- SpyM51826, UTP--glucose-1-phosphate uridylyltransferase 1
